TLC1 (SGD:S000006657)
GO-CAM causal activity model. Organism: Saccharomyces cerevisiae S288C.

Annotated activities:
- TLC1 acts in telomere maintenance via telomerase [direct assay: PMID 15813705]
- TLC1 acts in telomere maintenance via recombination [mutant phenotype: PMID 25822194]
- TLC1 has template for synthesis of G-rich strand of telomere DNA activity [author statement supported by traceable reference: PMID 11884619]
Other statements:
- TLC1 (contributes to telomerase activity) [direct assay: PMID 15813705]
- TLC1 (located in cytoplasm) [direct assay: PMID 12101098]
- TLC1 (located in nucleus) [direct assay: PMID 12101098]
- TLC1 (part of telomerase catalytic core complex) [direct assay: PMID 15813705]
- TLC1 (part of telomerase holoenzyme complex) [direct assay: PMID 10898986]